Text mining of the figure suggests these Homo sapiens genes: TP53, VEGFA, MDM2, VEGFB, PGF, SLURP1, VEGFC, VEGFD

Caption: The hypothetical role of the p53/MDM-2 pathway in normal endothelium and angiosarcoma development. Expression of wt-p53 is linked to the control of angiogenesis. wt-p53 positively regulates genes involved in intercellular signaling such as thrombospondin-1, a negative regulator of angiogenesis, and it exerts negative influence on VEGF gene expression. Abrogation of wt-p53 in endothelial cells either by functional inactivation through overexpression of mdm-2 protein or by p53 mutation obviously reflects the loss of an important cellular growth control and angiosuppressive pathway in angiosarcomas. Discontinuation of wt-p53 function leads to a decrease in Thrombospondin-1 production and a decline in the negative transcriptional control of VEGF. This shifts the net balance of positive and negative angiogenic factors to neovascularisation.
Paper: MDM-2 Oncoprotein Overexpression, p53 Gene Mutation, and VEGF Up-Regulation in Angiosarcomas. Christian Zietz, et al. Am J Pathol. 1998 Nov;153(5):1425-1433. PMC1876718, F3
Pathway figure: The hypothetical role of the p53/MDM-2 pathway in normal endothelium and angiosarcoma development
